# GDP-Man:Man(3)GlcNAc(2)-PP-Dol alpha-1,2-mannosyltransferase (gene ALG11, UniProt Q2TAA5, HMDBP11608, locus 13q14.2); also called Asparagine-linked glycosylation protein 11 homolog, Glycolipid 2-alpha-mannosyltransferase

Organism: Homo sapiens
EC: 2.4.1.131
Specific function: Mannosyltransferase involved in the last steps of the synthesis of Man5GlcNAc(2)-PP-dolichol core oligosaccharide on the cytoplasmic face of the endoplasmic reticulum. Catalyzes the addition of the 4th and 5th mannose residues to the dolichol-linked oligosaccharide chain.

## Reactions
Guanosine diphosphate mannose + D-Man-alpha-(1->3)-(D-Man-alpha-(1->6))-D-Man-beta-(1->4)-D-GlcNAc-beta-(1->4)-D-GlcNAc-diphosphodolichol = Guanosine diphosphate + D-Man-alpha-(1->2)-D-Man-alpha-(1->2)-D-Man-alpha-(1->3)-(D-Man-alpha-(1->6))-D-Man-beta-(1->4)-D-GlcNAc-beta-(1->4)-D-GlcNAc-diphosphodolichol (experimental data)
reaction R06127 (experimental data)
reaction R06128 (experimental data)

## Associated metabolites
Guanosine diphosphate mannose; Guanosine diphosphate; Core oligosaccharide

## Pathways
N-Glycan biosynthesis (map00510)

## Gene Ontology
Biological process: dolichol-linked oligosaccharide biosynthetic process; post-translational protein modification; protein N-linked glycosylation via asparagine
Cellular component: endoplasmic reticulum membrane; integral to membrane
Molecular function: GDP-Man:Man3GlcNAc2-PP-Dol alpha-1,2-mannosyltransferase activity